Automatic matches of the figure's words to Homo sapiens gene names (unchecked): TSC2, TSC1, RHEB, PDK1

Caption: An overview of PI3K/AKT/mTOR signaling pathway shows activation of PI3K through receptor tyrosine kinases (RTK) and G-protein coupled receptors (GPCR). It acts directly on AKT or indirectly via mTORC2. Activation of inhibition of adenosine triphosphate (ATP)-citrate lyase, glycogen synthase kinase 3 (GSK3), forkhead box protein O (FOXO), Rab GTPase-activating protein (AS160) and tuberous sclerosis 1/2. As a result fatty acid synthesis, glycogen synthesis, cell survival, proliferation, autophagy, glycolysis and protein synthesis occur.
Paper: Translational Regulation in Hepatocellular Carcinogenesis. Suzana Bracic Tomazic, et al. Drug Des Devel Ther. 2021;15:4359-4369. PMC8523516, F1
Pathway figure: Translational Regulation in Hepatocellular Carcinogenesis
